Pathway figure: Schematic presentation of the polyamine metabolic pathway
Paper: The role of spermidine/spermine N1-acetyltransferase in endotoxin-induced acute kidney injury. Kamyar Zahedi, et al. Am J Physiol Cell Physiol. 2010 Jul;299(1):C164-C174. PMC2904252, Fig. 1
Possible Homo sapiens genes, matched automatically to the figure's text: SMO, SAT1

Caption: Schematic presentation of the polyamine metabolic pathway. Spermidine (Spd) and spermine (Spm) are synthesized by the sequential addition of aminopropyl groups derived from decarboxylated S-adenosylmethionine onto putrescine (Put) and Spd to form Spd and Spm, respectively. Catabolism of polyamines proceeds via 2 distinct pathways: 1) the back conversion pathway [spermidine/spermine N1-acetyltransferase/polyamine oxidase (SSAT/PAO)] or 2) the oxidation of Spm by spermine oxidase (SMO). In the polyamine back conversion pathway, Spd and Spm are acetylated by SSAT and then oxidized by PAO, leading to generation of Put and catabolic by-products [i.e., hydrogen peroxide (H2O2), acetyl-3-aminopropionaldehyde]. The SMO oxidizes Spm directly and generates Spd, H2O2, and 3-aminopropanal.
